Molecular mechanism of ferroptosis in RCC
Mechanisms of ferroptosis and targeted therapeutic approaches in urological malignancies. Wenjie Ma, et al. Cell Death Discov. 2024;10(NA). PMC11464522, F2

The modulation of ferroptosis can exert significant effects on RCC through various mechanisms, encompassing the regulation of GSH levels, lipid metabolism, iron metabolism, the NRF2 signaling pathway, the HIF-2α signaling pathway, and the ROS signaling pathway. Abbreviations: PUFAs, polyunsaturated fatty acids; CoA, coenzyme A; PL-PUFAs, phospholipid-containing PUFAs; ACSL4, acyl-CoA synthetase long-chain family member 4; LPCAT3, lysophosphatidylcholine acyltransferase 3; TF, transferrin; TFR1, transferrin receptor 1; STEAP3, iron oxide reductase steam 3; DMT1, divalent metal transporter 1; NCOA4, nuclear receptor coactivator 4; LIP, labile iron pool; SLC7A11, solute carrier family 7 member 11; SLC3A2, solute carrier family 3 member 2; GSH, glutathione; GSSG, Oxidized glutathione; GPX4, glutathione peroxidase 4; KLF, Kruppel-like factor; ICS II, Icariside II; DPP4, dipeptidyl-peptidase-4; NRF2, nuclear factor erythroid 2-related factor 2; OGT, O-GlcNAc transferase; HIF-2α, hypoxia-inducible factor-2α; SDH, succinate dehydrogenase; ROS, Reactive Oxygen Species

Automatic matches of the figure's words to Homo sapiens gene names (unchecked): TF, STEAP3, PDIA4, ATF4, SLC16A1-AS1, AIM2, SLC7A11, SLC3A2, ACSL4, KEAP1, LPCAT3, DPP9, NCOA4, MLYCD, DPP4, GPX4, KLF2, KLF11, OGT
